Data on one enzyme class from the literature (BRENDA) (part 2 of 2)
Reaction: N-succinyl-LL-2,6-diaminoheptanedioate + H2O = succinate + LL-2,6-Diaminoheptanedioate

Nocek, B.; Reidl, C.; Starus, A.; Heath, T.; Bienvenue, D.; Osipiuk, J.; Jedrzejczak, R.; Joachimiak, A.; Becker, D.P.; Holz, R.C. Structural evidence of a major conformational change triggered by substrate binding in DapE enzymes impact on the catalytic mechanism (2018), Biochemistry, 57, 574-584 .
Organisms: Haemophilus influenzae, Haemophilus influenzae ATCC 51907
Metals and ions: Zn2+ (dinuclear Zn(II) active site) [Haemophilus influenzae]
Crystal structure: crystal structure of the enzyme in complex with the products succinic acid and diaminopimelic acid, crystal structure is determined at 1.95 A [Haemophilus influenzae]

Mandal, R.; Das, S. In silico approach towards identification of potential inhibitors of Helicobacter pylori DapE (2015), J. Biomol. Struct. Dyn., 33, 1460-1473 .
Organisms: Helicobacter pylori, Helicobacter pylori ATCC 700392
Inhibitors (-): Tanimoto-based similarity searching in the PubChem Database with DapE substrate N-succinyl-LL-2,6-diaminoheptanedioate as a query molecule, followed by fragment-based docking approach using GLIDE XP identifies two potential substrate-competitive small molecule inhibitors of DapE. These new molecules may provide a starting point to search for novel therapeutics [Helicobacter pylori]
Function: malfunction (deletion of the DapE gene is lethal to Helicobacter pylori, since the organism has no alternative pathway for lysine biosynthesis) [Helicobacter pylori]; physiological function (critical enzyme of the lysine biosynthetic pathway) [Helicobacter pylori]

Dutta, D.; Mishra, S. Loss of catalytic activity in the E134D, H67A, and H349A mutants of DapE mechanistic analysis with QM/MM investigation (2016), J. Phys. Chem. B, 120, 11654-11664 .
Organisms: Haemophilus influenzae, Haemophilus influenzae ATCC 51907
Substrates and products: N-succinyl-LL-2,6-diaminoheptanedioate + H2O -> succinate + LL-2,6-diaminoheptanedioate (a combination of different computational methods, such as protein-ligand docking, MD simulations, free-energy analysis with the MM-PBSA method, and hybrid QM/MM calculations, to provide a detailed account of the substrate binding and catalytic reaction in three important mutants of DapE and compared them to the action of the wt-DapE) [Haemophilus influenzae, Haemophilus influenzae ATCC 51907]
Metals and ions: Zn2+ (two Zn metal centers are essential to the catalytic action of the DapE enzyme. His67, His349, and Glu134 residues in the active site) [Haemophilus influenzae]
Variants: E134D (the free energy of substrate binding in the mutant enzyme is compared with the substrate binding free energy in the wild-type enzyme. In the case of E134D mutation, the shorter side chain length of the Asp residue at the 134 position (compared to Glu134 in the wild-type enzyme) makes the negatively charged carboxylate group of the Asp134 residue more distant from the negatively charged substrate, N-succinyl-LL-2,6-diaminoheptanedioate. In addition, the metal centers contribute more favorably toward the substrate binding in the E134D mutant as compared to that in wild-type enzyme, which indicates a stronger substrate binding with the metal centers in the mutant. The increased metal-substrate binding in the E134D mutant is a result of the shorter side chain of Asp134, which allows the negatively charged N-succinyl-LL-2,6-diaminoheptanedioate to come closer to the metal centers in E134D as compared to that in wild-type enzyme) [Haemophilus influenzae]; H349A (the free energy of substrate binding in the mutant enzyme is compared with the substrate binding free energy in the wild-type enzyme. Compared to wild-type enzyme, a relatively weaker substrate binding is observed in the histidine mutant Compared to wild-type enzyme, a relatively weaker substrate binding is observed in the histidine mutant. The computed values of the free energy of substrate binding in this study suggest no substrate binding in the H349A mutant) [Haemophilus influenzae]; H67A (the free energy of substrate binding in the mutant enzyme is compared with the substrate binding free energy in the wild-type enzyme. Compared to wild-type enzyme, a relatively weaker substrate binding is observed in the histidine mutant. The computed values of the free energy of substrate binding in this study suggest a less favorable substrate binding in the H67A mutant compared to wild-type enzyme) [Haemophilus influenzae]; H67A/H349A (the proton transfer process is not possible in the mutant, the catalytic activities are effectively quenched (as determined by relaxed potential energy scan)) [Haemophilus influenzae]
Application: medicine (inhibition of the catalytic action of the microbial enzyme DapE is fatal to the growth of bacteria and critical to the use of this enzyme as a potential antibiotic target) [Haemophilus influenzae]

Du, S.; Lutkenhaus, J. The N-succinyl-L,L-diaminopimelic acid desuccinylase DapE acts through ZapB to promote septum formation in Escherichia coli (2017), Mol. Microbiol., 105, 326-345 .
Organisms: Escherichia coli
Function: physiological function (the enzyme is a constituent of the divisome through association with the Ter complex. The enzyme facilitates functional Z ring formation by strengthening the Ter signal via ZapB. DapE depends on ZapB to localize to the Z ring. DapE shows a strong interaction with ZapB and requires the presence of ZapB to exert its function in division)

Heath, T.K.; Lutz, M.R.; Reidl, C.T.; Guzman, E.R.; Herbert, C.A.; Nocek, B.P.; Holz, R.C.; Olsen, K.W.; Ballicora, M.A.; Becker, D.P. Practical spectrophotometric assay for the dapE-encoded N-succinyl-L,L-diaminopimelic acid desuccinylase, a potential antibiotic target (2018), PLoS ONE, 13, e0196010 .
Organisms: Haemophilus influenzae
Natural substrates and products: N-succinyl-LL-2,6-diaminoheptanedioate + H2O -> succinate + LL-2,6-diaminoheptanedioate
Metals and ions: Co2+ (metal-dependent enzyme (Zn2+ or Co2+). Determination of metal stoichiometry by ICP-AES indicates one tightly bound metal ion, while sequence homologies suggest the presence of two metal binding sites); Zn2+ (metal-dependent enzyme (Zn2+ or Co2+). Determination of metal stoichiometry by ICP-AES indicates one tightly bound metal ion, while sequence homologies suggest the presence of two metal binding sites)
Inhibitors (-): D,L-2,6-diaminoheptanedioate (competitive inhibitor); LL-2,6-Diaminoheptanedioate (competitive inhibitor); succinate (poor inhibitor)
Ki: 8 mM for LL-2,6-Diaminoheptanedioate (25°C, pH 7.6); 12 mM for D,L-2,6-diaminoheptanedioate (25°C, pH 7.6)
KM: 1.3 mM for N-succinyl-LL-2,6-diaminoheptanedioate (25°C, pH 7.6, in the presence of Zn2+); 1.6 mM for N-succinyl-LL-2,6-diaminoheptanedioate (25°C, pH 7.6, in the presence of Co2+)
kcat: 200 s-1 for N-succinyl-LL-2,6-diaminoheptanedioate (25°C, pH 7.6, in the presence of Zn2+); 370 s-1 for N-succinyl-LL-2,6-diaminoheptanedioate (25°C, pH 7.6, in the presence of Co2+)
Subunits: x * 43000, SDS-PAGE
Molecular weight: 41350 Da (electrospray mass spectrometry); 43000 Da (SDS-PAGE)
pH optimum: 7-8.9 (the maximal velocity is independent of pH above pH 7 when Zn2+ is used to activate the enzyme)
pH range: 5.5-8.9 (the maximal velocity is independent of pH above pH 7 when Zn2+ is used to activate the enzyme. Below pH 7, the maximum velocity decreases with an apparent slope of 1, indicating that protonation of a single ionizable group, exhibiting a pK value of 6.6)
Cloning: overexpressed in Escherichia coli

Usha, V.; Lloyd, A.J.; Roper, D.I.; Dowson, C.G.; Kozlov, G.; Gehring, K.; Chauhan, S.; Imam, H.T.; Blindauer, C.A.; Besra, G.S. Reconstruction of diaminopimelic acid biosynthesis allows characterisation of Mycobacterium tuberculosis N-succinyl-L,L-diaminopimelic acid desuccinylase (2016), Sci. Rep., 6, 23191 .
Organisms: Mycobacterium tuberculosis, Mycobacterium tuberculosis H37Rv
Natural substrates and products: N-succinyl-LL-2,6-diaminoheptanedioate + H2O -> succinate + LL-2,6-diaminoheptanedioate [Mycobacterium tuberculosis, Mycobacterium tuberculosis H37Rv]
Metals and ions: Zn2+ (untreated enzyme contains 0.8 Zn2+ per monomer and was enzymatically active) [Mycobacterium tuberculosis]
Inhibitors (-): 1,10-phenanthroline [Mycobacterium tuberculosis]; 2-thiopheneboronic acid (22.3% inhibition at 10 mM, non-competitive inhibitor) [Mycobacterium tuberculosis]; EDTA [Mycobacterium tuberculosis]; L-captopril (99.96%, 26.67% and 23.34% inhibition at 10 mM, 3 mM, and 1 mM) [Mycobacterium tuberculosis]; L-Penicillamine (1 mM, 79.41% inhibition) [Mycobacterium tuberculosis]
KM: 0.03109 mM for N-succinyl-LL-2,6-diaminoheptanedioate (pH 8.0, 37°C) [Mycobacterium tuberculosis]
kcat: 4.85 s-1 for N-succinyl-LL-2,6-diaminoheptanedioate (pH 8.0, 37°C) [Mycobacterium tuberculosis]
kcat/KM: 156 mM-1 s-1 for N-succinyl-LL-2,6-diaminoheptanedioate (pH 8.0, 37°C) [Mycobacterium tuberculosis]
pH optimum: 7.5 [Mycobacterium tuberculosis]
Temperature optimum: 37-42 °C (at pH 8.0) [Mycobacterium tuberculosis]
Cloning: overexpression in Escherichia coli as an N-terminal hexahistidine ((His)6) tagged fusion containing one zinc ion per DapE monomer [Mycobacterium tuberculosis]
Purification: N-terminal hexahistidine ((His)6) tagged fusion containing one zinc ion per DapE monomer [Mycobacterium tuberculosis]

Enzyme: EC 3.5.1.18: succinyl-diaminopimelate desuccinylase.
Nocek 2018, Protein: dapE (P44514) [Haemophilus influenzae, Haemophilus influenzae ATCC 51907]
Nocek 2018, Names used: HiDapE [Haemophilus influenzae]; N-succinyl-L,L-diaminopimelic acid desuccinylase [Haemophilus influenzae]
Mandal 2015, Protein: dapE (O25002) [Helicobacter pylori, Helicobacter pylori ATCC 700392]
Mandal 2015, Names used: DapE [Helicobacter pylori]; N-succinyl-L,L-diaminopimelic acid desuccinylase [Helicobacter pylori]
Dutta 2016, Protein: dapE (P44514) [Haemophilus influenzae, Haemophilus influenzae ATCC 51907]
Dutta 2016, Names used: DapE [Haemophilus influenzae]
Heath 2018, Names used: DapE
Usha 2016, Protein: dapE (P9WHS9) [Mycobacterium tuberculosis, Mycobacterium tuberculosis H37Rv]
Usha 2016, Names used: DapE [Mycobacterium tuberculosis]; Rv1202 [Mycobacterium tuberculosis]